MED16: pathway-derived functional interactions
Reactome functional interaction network. Organism: Homo sapiens.

- MED16 acts on and is inhibited (-) by [activation, inhibition] TGFB1, TNF, WNT1, WNT10B.
- MED16 inhibits (-) and is acted on by [activation, inhibition, same reaction] CEBPA.
- MED16 is acted on by [activation] AJUBA.
- MED16 is acted on by [expression control, same complex, shared input] EP300.
- MED16 is acted on by [expression control] STAT1, STAT3, TBP.
- MED16 is functionally linked, without direction, to [same complex, same reaction, shared input] CREBBP, HELZ2, MED1, NCOA1, NCOA2, NCOA6, RXRA.
- MED16 is functionally linked, without direction, to [same complex, shared input] ASH2L, CCNC, CDK8, DPY30, FAM120B, H3-3A, H3C1, H3C15, H4C1, KDM6A, KMT2D, MED10, MED12, MED13, MED14, MED15, MED17, MED20, MED23, MED24, MED25, MED26, MED27, MED30, MED31, MED4, MED6, MED7, MED8, NCOA3, NCOA4, PAGR1, PAXIP1, PPARG, PPARGC1A, PPARGC1B, RBBP5, THRAP3, WDR5.
- MED16 is functionally linked, without direction, to [same complex] CDK19, MED11, MED13L, MED18, MED19, MED21, MED22, MED28, MED29, MED9.
- MED16 is functionally linked, without direction, to [same reaction] CARM1, CCND3, CDK4, CEBPB, CHD9, EBF1, PPARA, SMARCD3, TBL1X, TBL1XR1, TGS1.
- MED16 is functionally linked, without direction, to [shared input] FABP4, HDAC3, NCOR1, NCOR2.
- MED16 is inhibited by (-) [inhibition] CDK5.